Receptor: GABBR1
Organism: Homo sapiens
Protein name: Gamma-aminobutyric acid type B receptor subunit 1

Ligands in cell-cell communication lists:
PPBP (Platelet basic protein): listed by NicheNet v1, Qiao 2014; predicted
gamma-Aminobutyric acid: listed by MEBOCOST, MetaLinksDB; metabolite receptor; metabolite activation; metabolite binding; score 973; PMID 17266109, 22253714, 26298628
AGT (Angiotensinogen): listed by NicheNet v1; predicted
APLN (Apelin): listed by NicheNet v1; predicted
C5 (Complement C5): listed by NicheNet v1; predicted
CCL19 (C-C motif chemokine 19): listed by NicheNet v1; predicted
CCL20 (C-C motif chemokine 20): listed by NicheNet v1; predicted
CCL21 (C-C motif chemokine 21): listed by NicheNet v1; predicted
CCL25 (C-C motif chemokine 25): listed by NicheNet v1; predicted
CCL27 (C-C motif chemokine 27): listed by NicheNet v1; predicted
CCL28 (C-C motif chemokine 28): listed by NicheNet v1; predicted
CCL5 (C-C motif chemokine 5): listed by NicheNet v1; predicted
CORT (Cortistatin): listed by NicheNet v1; predicted
CXCL10 (C-X-C motif chemokine 10): listed by NicheNet v1; predicted
CXCL11 (C-X-C motif chemokine 11): listed by NicheNet v1; predicted
CXCL12 (Stromal cell-derived factor 1): listed by NicheNet v1; predicted
CXCL13 (C-X-C motif chemokine 13): listed by NicheNet v1; predicted
CXCL16 (C-X-C motif chemokine 16): listed by NicheNet v1; predicted
CXCL2 (C-X-C motif chemokine 2): listed by NicheNet v1; predicted
CXCL3 (C-X-C motif chemokine 3): listed by NicheNet v1; predicted
CXCL5 (C-X-C motif chemokine 5): listed by NicheNet v1; predicted
CXCL6 (C-X-C motif chemokine 6): listed by NicheNet v1; predicted
CXCL9 (C-X-C motif chemokine 9): listed by NicheNet v1; predicted
D-Mannose: listed by MetaLinksDB; metabolite binding; score 800
F2 (Prothrombin): listed by Qiao 2014
GABA (made or released through GAD1+GAD2+SLC32A1): listed by NeuronChatDB; Neurotransmitter
GABA (made or released through SLC32A1+GAD1): listed by CellPhoneDB v5; Signaling by GABA; ligand-receptor
GABA (made or released through SLC32A1+GAD2): listed by CellPhoneDB v5; Signaling by GABA; ligand-receptor
GABA (made or released through SLC6A1+GAD1): listed by CellPhoneDB v5; Signaling by GABA; ligand-receptor
GABA (made or released through SLC6A1+GAD2): listed by CellPhoneDB v5; Signaling by GABA; ligand-receptor
GABA (made or released through SLC6A11+GAD1): listed by CellPhoneDB v5; Signaling by GABA; ligand-receptor
GABA (made or released through SLC6A11+GAD2): listed by CellPhoneDB v5; Signaling by GABA; ligand-receptor
GABA (made or released through SLC6A12+GAD1): listed by CellPhoneDB v5; Signaling by GABA; ligand-receptor
GABA (made or released through SLC6A12+GAD2): listed by CellPhoneDB v5; Signaling by GABA; ligand-receptor
GABA (made or released through SLC6A13+GAD1): listed by CellPhoneDB v5; Signaling by GABA; ligand-receptor
GABA (made or released through SLC6A13+GAD2): listed by CellPhoneDB v5; Signaling by GABA; ligand-receptor
GABA (made or released through SLC6A6+GAD1): listed by CellPhoneDB v5; Signaling by GABA; ligand-receptor
GABA (made or released through SLC6A6+GAD2): listed by CellPhoneDB v5; Signaling by GABA; ligand-receptor
GABA (made or released through SLC6A8+GAD1): listed by CellPhoneDB v5; Signaling by GABA; ligand-receptor
GABA (made or released through SLC6A8+GAD2): listed by CellPhoneDB v5; Signaling by GABA; ligand-receptor
GAD1+SLC32A1: listed by OmniPath ligrecextra; PMID 32871173, 30541966
GAD1+SLC6A1: listed by OmniPath ligrecextra; PMID 32871173, 30541966
GAD1+SLC6A11: listed by OmniPath ligrecextra; PMID 32871173, 30541966
GAD1+SLC6A12: listed by OmniPath ligrecextra; PMID 32871173, 30541966
GAD1+SLC6A13: listed by OmniPath ligrecextra; PMID 32871173, 30541966
GAD1+SLC6A6: listed by OmniPath ligrecextra; PMID 32871173, 30541966
GAD1+SLC6A8: listed by OmniPath ligrecextra; PMID 32871173, 30541966
GAD2+SLC32A1: listed by OmniPath ligrecextra; PMID 32871173, 30541966
GAD2+SLC6A1: listed by OmniPath ligrecextra; PMID 32871173, 30541966
GAD2+SLC6A11: listed by OmniPath ligrecextra; PMID 32871173, 30541966
GAD2+SLC6A12: listed by OmniPath ligrecextra; PMID 32871173, 30541966
GAD2+SLC6A13: listed by OmniPath ligrecextra; PMID 32871173, 30541966
GAD2+SLC6A6: listed by OmniPath ligrecextra; PMID 32871173, 30541966
GAD2+SLC6A8: listed by OmniPath ligrecextra; PMID 32871173, 30541966
GAL (Galanin peptides): listed by NicheNet v1; predicted
GPR37 (Prosaposin receptor GPR37): listed by Cellinker (via LIANA)
INSL5 (Insulin-like peptide INSL5): listed by NicheNet v1; predicted
L-Fucose: listed by MetaLinksDB; metabolite binding; score 800
NPY (Pro-neuropeptide Y): listed by NicheNet v1; predicted
PDYN (Proenkephalin-B): listed by NicheNet v1; predicted
PENK (Proenkephalin-A): listed by NicheNet v1; predicted
PF4 (Platelet factor 4): listed by NicheNet v1; predicted
PF4V1 (Platelet factor 4 variant): listed by Qiao 2014
PMCH (Pro-MCH): listed by NicheNet v1; predicted
PNOC (Prepronociceptin): listed by NicheNet v1; predicted
POMC (Pro-opiomelanocortin): listed by NicheNet v1; predicted
PPY (Pancreatic polypeptide prohormone): listed by NicheNet v1; predicted
PYY (Peptide YY): listed by NicheNet v1; predicted
Progabide: listed by MetaLinksDB; metabolite binding; score 800; score 818; metabolite activation
RLN3 (Relaxin-3): listed by NicheNet v1; predicted
SAA1 (Serum amyloid A-1 protein): listed by NicheNet v1; predicted
SLC32A1+GAD1: listed by CellChatDB v2; GABA-B signalling; non-protein signaling; PMID 32871173, 30541966
SLC32A1+GAD2: listed by CellChatDB v2; GABA-B signalling; non-protein signaling; PMID 32871173, 30541966
SLC6A1+GAD1: listed by CellChatDB v2; GABA-B signalling; non-protein signaling; PMID 32871173, 30541966
SLC6A1+GAD2: listed by CellChatDB v2; GABA-B signalling; non-protein signaling; PMID 32871173, 30541966
SLC6A11+GAD1: listed by CellChatDB v2; GABA-B signalling; non-protein signaling; PMID 32871173, 30541966
SLC6A11+GAD2: listed by CellChatDB v2; GABA-B signalling; non-protein signaling; PMID 32871173, 30541966
SLC6A12+GAD1: listed by CellChatDB v2; GABA-B signalling; non-protein signaling; PMID 32871173, 30541966
SLC6A12+GAD2: listed by CellChatDB v2; GABA-B signalling; non-protein signaling; PMID 32871173, 30541966
SLC6A13+GAD1: listed by CellChatDB v2; GABA-B signalling; non-protein signaling; PMID 32871173, 30541966
SLC6A13+GAD2: listed by CellChatDB v2; GABA-B signalling; non-protein signaling; PMID 32871173, 30541966
SLC6A6+GAD1: listed by CellChatDB v2; GABA-B signalling; non-protein signaling; PMID 32871173, 30541966
SLC6A6+GAD2: listed by CellChatDB v2; GABA-B signalling; non-protein signaling; PMID 32871173, 30541966
SLC6A8+GAD1: listed by CellChatDB v2; GABA-B signalling; non-protein signaling; PMID 32871173, 30541966
SLC6A8+GAD2: listed by CellChatDB v2; GABA-B signalling; non-protein signaling; PMID 32871173, 30541966
SST (Somatostatin): listed by NicheNet v1; predicted
TTR (Transthyretin): listed by Qiao 2014
Vigabatrin: listed by MetaLinksDB; metabolite binding; score 800; metabolite activation